A human disease entry

[Genes]
* (TRIGNO1) FGFR1 (fibroblast growth factor receptor 1)
* (TRIGNO2) FREM1 (FRAS1 related extracellular matrix 1)

[Pathways]
* ECM-receptor interaction (hsa04512)
* Regulation of actin cytoskeleton (hsa04810)
* Adherens junction (hsa04520)
* MAPK signaling pathway (hsa04010)
* Integrin signaling (hsa04518)

[Networks]
* Integrin signaling (nt06548)

Name of this disease: Trigonocephaly
KEGG disease H01207
Category: Congenital malformation

Trigonocephaly is a rare form of craniosynostosis characterized by the premature closure of the metopic suture. It has been reported that mutations in FGFR1 and FREM1 can be associated with trigonocephaly.

[Classification]
* Human diseases in ICD-11 classification > 20 Developmental anomalies > Structural developmental anomalies primarily affecting one body system > Structural developmental anomalies of the skeleton > LB70  Structural developmental anomalies of cranium
* Pathway-based classification of diseases > Cellular processes > nt06548  Integrin signaling

[Cross-references]
* ICD-11: LB70.0Y
* MeSH: C562951
* OMIM: 190440 614485

[References]
* Shimoji T and Tomiyama N. Mild trigonocephaly and intracranial pressure: report of 56 patients. Childs Nerv Syst 20:749-56 (2004) doi:10.1007/s00381-004-0970-y
* Kress W et al. An unusual FGFR1 mutation (fibroblast growth factor receptor 1 mutation) in a girl with non-syndromic trigonocephaly. Cytogenet Cell Genet 91:138-40 (2000) PMID:11173846 [FGFR1]
* Vissers LE et al. Heterozygous mutations of FREM1 are associated with an increased risk of isolated metopic craniosynostosis in humans and mice. PLoS Genet 7:e1002278 (2011) PMID:21931569 [FREM1]
